MAPK14: innate immunity interactions
Curated in InnateDB. Organism: Homo sapiens.

- ARRB1 physically interacts with MAPK14 (physical interaction). coimmunoprecipitation, leukocyte, blood, PMID 16709866
- CASP3 physically interacts with MAPK14 (physical interaction). coimmunoprecipitation, neutrophil, blood, PMID 14970175
- CASP8 physically interacts with MAPK14 (physical interaction). coimmunoprecipitation, neutrophil, blood, PMID 14970175
- Complex of 3 interactors (physical association; ATF2 as transcription factor, SELE as promoter; SELE dna). affinity chromatography technology, endothelial cell, umbilical vein endothelial cell line, PMID 9006914
- DUSP1 physically interacts with MAPK14 (physical interaction). anti tag coimmunoprecipitation, fibroblast, embryonic fibroblast cell line, PMID 11359773; two hybrid, PMID 20936779; two hybrid, PMID 11278799
- DUSP10 interacts with MAPK14 (physical association). anti tag coimmunoprecipitation, PMID 11157753; affinity chromatography technology, PMID 11157753; affinity chromatography technology, PMID 11359773
- DUSP16 interacts with MAPK14 (physical association). anti tag coimmunoprecipitation, PMID 11489891; affinity chromatography technology, PMID 11489891; affinity chromatography technology, PMID 11359773
- DUSP16 physically interacts with MAPK14 (physical interaction). anti tag coimmunoprecipitation, fibroblast, kidney, PMID 11489891; anti tag coimmunoprecipitation, fibroblast, kidney, PMID 11359773; anti tag coimmunoprecipitation, fibroblast, kidney cell line, PMID 12794087; two hybrid, PMID 20936779; pull down, PMID 11359773
- DUSP26 interacts with MAPK14 (physical association). pull down, thyroid cancer cell line, PMID 16924234
- DYRK1B physically interacts with MAPK14 (physical interaction). anti tag coimmunoprecipitation, kidney cell line, PMID 12384504; enzymatic study, PMID 10910078
- HNRNPA1 interacts with MAPK14 (physical association). anti tag coimmunoprecipitation, epithelial cell, embryonic kidney cell line, PMID 19349988
- KRT8 interacts with MAPK14 (physical association). far western blotting, colon, PMID 11788583
- MAP2K3 physically interacts with MAPK14 (physical interaction). anti tag coimmunoprecipitation, fibroblast, kidney, PMID 12589052; anti tag coimmunoprecipitation, kidney cell line, PMID 12384504; enzymatic study, PMID 11279118; enzymatic study, PMID 9162092; enzymatic study, PMID 20213747; unspecified method, PMID 8622669
- MAP2K4 physically interacts with MAPK14 (physical interaction). gst pull down, PMID 12788955; enzymatic study, PMID 9162092; pull down, PMID 9808624
- MAPK1 interacts with MAPK14 (physical association). anti tag coimmunoprecipitation, PMID 12697810; affinity chromatography technology, PMID 11157753; affinity chromatography technology, PMID 12697810
- MAPK14 interacts with DUSP1 (physical association). two hybrid, PMID 11278799; affinity chromatography technology, PMID 11278799; affinity chromatography technology, PMID 11359773; proximity ligation assay, PMID 25241761
- MAPK14 interacts with MAPKAPK3 (physical association). anti tag coimmunoprecipitation, PMID 11157753; pull down, PMID 11157753; affinity chromatography technology, PMID 11157753; proximity ligation assay, PMID 25241761; affinity chromatography technology, PMID 23602568; affinity chromatography technology, PMID 23455922
- MAPK14 interacts with MKNK1 (physical association). anti tag coimmunoprecipitation, PMID 11157753; affinity chromatography technology, PMID 11157753; affinity chromatography technology, PMID 23602568; affinity chromatography technology, PMID 23455922
- MAPK14 interacts with Nod2 (physical association). anti tag coimmunoprecipitation, epithelial cell, embryonic kidney cell line, PMID 19349988
- MAPK14 interacts with PTPN7 (physical association). anti bait coimmunoprecipitation, lymphocyte, PMID 10206983; anti tag coimmunoprecipitation, PMID 10415025; proximity ligation assay, PMID 25241761
- MAPK14 interacts with ZFP36L1 (physical association). pull down, T cell, embryonic kidney cell line, PMID 16189514; affinity chromatography technology, PMID 16189514
- MAPK14 physically interacts with DUSP10 (physical interaction). anti tag coimmunoprecipitation, fibroblast, embryonic fibroblast cell line, PMID 11359773; two hybrid, PMID 20936779; enzymatic study, PMID 10391943; two hybrid, PMID 10391943; pull down, PMID 11359773
- MAPK14 physically interacts with IRAK1 (physical interaction). anti tag coimmunoprecipitation, epithelial cell, liver cancer cell, PMID 15388348
- MAPK14 physically interacts with MAP3K5 (physical interaction). coimmunoprecipitation, leukocyte, blood, PMID 16709866
- MAPK14 physically interacts with MAPKAP1 (physical interaction). gst pull down, kidney cell line, PMID 17054722; anti tag coimmunoprecipitation, kidney cell line, PMID 17054722
- MAPK14 physically interacts with MAPKAPK2 (physical interaction). x-ray crystallography, PMID 17255097; gst pull down, epithelial cell, cervical cancer cell line, PMID 10581204; protein complementation assay, PMID 21675959; two hybrid, PMID 21988832; pull down, PMID 11042204; enzymatic study, PMID 10581204
- MAPK14 physically interacts with TAB1 (physical interaction). anti tag coimmunoprecipitation, kidney cell line, PMID 16648477; x-ray crystallography, PMID 16648477; anti tag coimmunoprecipitation, kidney cell line, PMID 12429732; pull down, PMID 11847341; two hybrid, PMID 21900206; coimmunoprecipitation, PMID 12829618
- MAPK3 interacts with MAPK14 (physical association). anti tag coimmunoprecipitation, PMID 12697810; affinity chromatography technology, PMID 12697810; pull down, PMID 11238443; anti bait coimmunoprecipitation, PMID 11238443
- MAPKAPK3 physically interacts with MAPK14 (physical interaction). gst pull down, epithelial cell, cervical cancer cell line, PMID 8626550; two hybrid, PMID 8626550; gst pull down, epithelial cell, cervical cancer cell line, PMID 10581204; pull down, PMID 11157753
- MAPKAPK5 interacts with MAPK14 (physical association). anti tag coimmunoprecipitation, PMID 11157753
- NOD2 interacts with MAPK14 (physical association). anti tag coimmunoprecipitation, epithelial cell, embryonic kidney cell line, PMID 19349988
- PLCB2 physically interacts with MAPK14 (physical interaction). anti tag coimmunoprecipitation, fibroblast, kidney, PMID 12054652
- PPM1A physically interacts with MAPK14 (physical interaction). anti tag coimmunoprecipitation, fibroblast, kidney, PMID 9707433
- PPP2CA physically interacts with MAPK14 (physical interaction). coimmunoprecipitation, neutrophil, blood, PMID 15569672
- Phosphorylation of MAPKAPK2 by MAPK14 (phosphorylation; MAPK14 as enzyme, MAPKAPK2 as enzyme target). protein kinase assay, PMID 17255097; in-gel kinase assay, epithelial cell, cervical cancer cell line, PMID 10581204
- Phosphorylation of Bcl2l11 by MAPK14 (phosphorylation; MAPK14 as enzyme, Bcl2l11 as enzyme target). protein kinase assay, kidney cell line, PMID 16818494
- Phosphorylation of IFNAR1 by MAPK14 (phosphorylation reaction; MAPK14 as enzyme, IFNAR1 as enzyme target). protein kinase assay, PMID 21695243
- Phosphorylation of TP53 by MAPK14 (phosphorylation; MAPK14 as enzyme, TP53 as enzyme target). in-gel kinase assay, epithelial cell of lung, lung cancer cell line, PMID 10581258
- Phosphorylation of KRT8 by MAPK14 (phosphorylation reaction; MAPK14 as enzyme, KRT8 as enzyme target). in-gel kinase assay, colon, PMID 11788583
- Phosphorylation of MAPKAPK3 by MAPK14 (phosphorylation reaction; MAPK14 as enzyme, MAPKAPK3 as enzyme target). in-gel kinase assay, PMID 11157753
- Phosphorylation of MAPKAPK3 by MAPK14 (phosphorylation; MAPK14 as enzyme, MAPKAPK3 as enzyme target). in-gel kinase assay, epithelial cell, cervical cancer cell line, PMID 10581204
- Phosphorylation of CASP3 by MAPK14 (phosphorylation; MAPK14 as enzyme, CASP3 as enzyme target). in-gel kinase assay, neutrophil, blood, PMID 14970175
- Phosphorylation of ATF2 by MAPK14 (phosphorylation; MAPK14 as enzyme, ATF2 as enzyme target). protein kinase assay, neutrophil, blood, PMID 15569672; protein kinase assay, fibroblast, kidney, PMID 9707433; in-gel kinase assay, epithelial cell, cervical cancer cell line, PMID 10581204; in-gel kinase assay, fibroblast, kidney cell line, PMID 9305639
- Phosphorylation of CASP8 by MAPK14 (phosphorylation; MAPK14 as enzyme, CASP8 as enzyme target). in-gel kinase assay, neutrophil, blood, PMID 14970175
- Phosphorylation of MAPK14 by DUSP26 (dephosphorylation reaction; DUSP26 as enzyme, MAPK14 as enzyme target). phosphatase assay, thyroid cancer cell line, PMID 16924234
- Phosphorylation of MAPK14 by MAP2K3 (phosphorylation; MAP2K3 as enzyme, MAPK14 as enzyme target). in-gel kinase assay, PMID 9841871; in-gel kinase assay, PMID 7839144
- Phosphorylation of MAPK14 by MAP2K6 (phosphorylation; MAP2K6 as enzyme, MAPK14 as enzyme target). in-gel kinase assay, PMID 8622669; protein kinase assay, PMID 17255097
- Phosphorylation of MAPK14 by PPM1A (dephosphorylation; MAPK14 as enzyme target, PPM1A as enzyme). phosphatase assay, PMID 9707433; phosphatase assay, PMID 23560844
- Phosphorylation of MAPK14 by SRPK1 (phosphorylation reaction; SRPK1 as enzyme, MAPK14 as enzyme target). protein kinase assay, PMID 23602568
- Phosphorylation of MAPK14 by MAPK14 (phosphorylation; MAPK14 as enzyme, MAPK14 as enzyme target). in-gel kinase assay, PMID 12429732; in-gel kinase assay, epithelial cell, cervical cancer cell line, PMID 10581204
- Phosphorylation of NOXA1 by MAPK14 (phosphorylation reaction; MAPK14 as enzyme, NOXA1 as enzyme target). in-gel kinase assay, PMID 20110267
- RPS6KA4 interacts with MAPK14 (physical association). anti tag coimmunoprecipitation, PMID 11157753; affinity chromatography technology, PMID 9792677; affinity chromatography technology, PMID 23602568
- RPS6KA5 interacts with MAPK14 (physical association). anti tag coimmunoprecipitation, PMID 11157753; affinity chromatography technology, PMID 11157753
- SMAD7 interacts with MAPK14 (physical association). anti tag coimmunoprecipitation, fibroblast, kidney, PMID 12589052; coimmunoprecipitation, epithelial cell, prostate adenocarcinoma cell, PMID 12589052; affinity chromatography technology, PMID 12589052; affinity chromatography technology, PMID 17172861
- TOLLIP physically interacts with MAPK14 (physical interaction). two hybrid, PMID 15388348; anti tag coimmunoprecipitation, epithelial cell, cervical cancer cell line, PMID 15388348